deoxynivalenol
Canis lupus familiaris, Comparative Toxicogenomics Database, MeSH C007262

Effects on cell and tissue processes:
- deoxynivalenol results in decreased lysosomal membrane organization, in Madin Darby Canine Kidney Cells (PMID 29174985)
- deoxynivalenol results in increased negative regulation of cellular metabolic process, in Madin Darby Canine Kidney Cells (PMID 29174985)
- deoxynivalenol results in increased positive regulation of cellular pH reduction, in Madin Darby Canine Kidney Cells (PMID 29174985)
